Kinetic measurements of one enzymatic reaction
Bos taurus: pancreatic ribonuclease (EC 4.6.1.18), RNASE1 (P61823). Source: A comparative study of several pancreatic ribonucleases: cleavage of dinucleoside phosphates and nucleoside cyclic phosphates (PMID 5724562).
  forward direction; tissue pancreas; rate law Michaelis-Menten; pH 7; concentration(Uridine monophosphate-adenine) 0.0004 to 0.002 M, Vmax 596.7 mol/s, Km(Uridine monophosphate-adenine) 0.00075 M
Equus caballus: pancreatic ribonuclease (EC 4.6.1.18), RNASE1 (P00674). Source: A comparative study of several pancreatic ribonucleases: cleavage of dinucleoside phosphates and nucleoside cyclic phosphates (PMID 5724562).
  forward direction; tissue pancreas; rate law Michaelis-Menten; pH 7; Vmax 575 mol/s, Km(Uridine monophosphate-adenine) 0.00074 M, concentration(Uridine monophosphate-adenine) 0.0004 to 0.002 M
  forward direction; tissue pancreas; rate law Michaelis-Menten; pH 7; Vmax 428.3 mol/s, Km(Uridine monophosphate-adenine) 0.00054 M, concentration(Uridine monophosphate-adenine) 0.0004 to 0.002 M
Sus scrofa: pancreatic ribonuclease (EC 4.6.1.18), RNASE1 (P00671). Source: A comparative study of several pancreatic ribonucleases: cleavage of dinucleoside phosphates and nucleoside cyclic phosphates (PMID 5724562).
  forward direction; tissue pancreas; rate law Michaelis-Menten; pH 7; Vmax 330 mol/s, concentration(Uridine monophosphate-adenine) 0.0004 to 0.002 M, Km(Uridine monophosphate-adenine) 0.00111 M

Reaction: H2O + Uridine monophosphate-adenine <-> Adenosine + Uridine 3'-phosphate (SABIO-RK)
MetaNetX Reaction: MNXR130235